Pathway: D-ribose degradation
Organism: Escherichia coli O6:K15:H31 (strain 536 / UPEC)

Class: Carbohydrate metabolism

Sub-pathway: D-ribose 5-phosphate from beta-D-ribopyranose
Step 1 of 2: D-ribose pyranase, gene rbsD (ECP_3947), UniProt Q0TAW1, EC 5.4.99.62
  beta-D-ribopyranose = beta-D-ribofuranose [RHEA:25432]
  Location: Cytoplasm
  Function: Catalyzes the interconversion of beta-pyran and beta-furan forms of D-ribose.
  Evidence for the pathway: by sequence model
